Type: protein
Organism: Homo sapiens

Curated causal relations that act on it:
PPARGC1A (Peroxisome proliferator-activated receptor gamma coactivator 1-alpha) up-regulates the activity of [this protein] (indirect).
  Evidence (PMID 18074631; Mus musculus): The PGC1 transcriptional coactivators are major regulators of several crucial aspects of energy metabolism. PGC1alpha controls many aspects of oxidative metabolism, including mitochondrial biogenesis and respiration through the coactivation of many nuclear receptors, and factors outside the nuclear receptor family. ERRalpha, NRF1 and NRF2 are key targets of the PGC1s in mitochondrial biogenesis.

DPF2 (Zinc finger protein ubi-d4) down-regulates the activity of [this protein] by binding.
  Evidence (PMID 25713408; Mus musculus, C2C12 cell; 1): DPF2 directly bound to ERRalpha and suppressed the transactivation function of nuclear receptors such as androgen receptor. DPF2 was recruited to ERR target gene promoters in myoblast cells, and knockdown of DPF2 derepressed the level of mRNA expressed by target genes of ERRalpha. These results show that DPF2 acts as a nuclear receptor-selective co-repressor for ERRalpha by associating with both acetylated histone H3 and HDAC1.

Regulated entity: ESRRA
Identifier: P11474
Protein name: Steroid hormone receptor ERR1